Relations of Homo sapiens ITGA2 in Comparative Toxicogenomics Database, through Pathway Commons
Gene-to-gene relations here were derived automatically, often by joining two papers through a shared chemical. They need not mean that one gene acts on the other.

ITGA2 changes the state of EGFR [PMID 18346929].
ITGA2 has its expression controlled by FGF2 [PMID 37664457]; NOG [PMID 27188386]; TGFB1 [PMID 30165855]; XBP1 [PMID 36306618].
ITGA2 has its state changed by AKR1B10 [PMID 12500026, 21187079]; AKR1C3 [PMID 12500026, 21187079]; SLCO1B1 [PMID 12500026, 22394605, 23121773, 25106415]; SLCO1B3 [PMID 12500026, 23121773, 25106415]; SLCO2B1 [PMID 12500026, 23121773, 25106415].
ITGA2 is affected by 17beta-estradiol [PMID 16912569, 19619570, 20660070, 21185374, 22574217, 30165855 and 1 more]; 17beta-hydroxy-17-methylestra-4,9,11-trien-3-one [PMID 17541959]; 2,3,7,8-tetrachlorodibenzodioxine [PMID 16704738, 19619570, 21632981, 23152189]; 2-palmitoylglycerol [PMID 37199045]; 8-Br-cAMP [PMID 20147733]; Arsenic Trioxide [PMID 25258189]; BKM120 [PMID 36139627]; Benzo[k]fluoranthene [PMID 21635667]; CGP 52608 [PMID 28238834]; CH-223191 [PMID 28655636]; Calcimycin [PMID 21331654]; Copper [PMID 30911355]; Didecyldimethylammonium [PMID 32763356]; Enterolactone [PMID 19167446]; Fulvic acid [PMID 21331654]; Glyphosate [PMID 31295307]; Indeno[1,2,3-cd]pyrene [PMID 21635667]; Lactic Acid [PMID 30851411]; N(alpha)-methyl-L-tryptophan [PMID 31054353]; N-Nitrosopyrrolidine [PMID 32234424]; N-acetyl-L-cysteine [PMID 21635667]; O-methyleugenol [PMID 32234424]; Resveratrol [PMID 18089832, 19167446]; SB 203580 [PMID 21635667]; Silver [PMID 28959546].
ITGA2 is affected by Zinc deficiency [PMID 19071009]; aflatoxin B1 [PMID 20106945, 27153756, 32234424]; all-trans-retinoic acid [PMID 21934132]; aripiprazole [PMID 31476115]; aristolochic acid A [PMID 33212167]; atorvastatin [PMID 12500026]; belinostat [PMID 27188386]; benzo[a]pyrene [PMID 21632981, 21871943, 26238291, 27901495, 32234424, 32717239 and 1 more]; benzo[a]pyrene diol epoxide I [PMID 26238291]; bis(2-chloroethyl) sulfide [PMID 15674843, 33491125]; bis(2-ethylhexyl) phthalate [PMID 31163220]; bisphenol A [PMID 30903817, 30951980, 31601247, 36306618]; cadmium atom [PMID 22562489]; calcitriol [PMID 21592394, 26485663]; carbamazepine [PMID 24752500, 25979313]; chelator [PMID 30911355]; cobalt dichloride [PMID 16798617, 19320972]; copper(II) sulfate [PMID 19549813]; coumestrol [PMID 19167446]; cyclosporin A [PMID 20106945, 21632981, 25418342, 27989131]; diclofenac [PMID 24752500]; dorsomorphin [PMID 27188386]; doxorubicin [PMID 29803840, 30031762]; fenfluramine [PMID 22140631]; genistein [PMID 16169203, 22228119].
ITGA2 is affected by geranylgeraniol [PMID 12500026]; hydrogen peroxide [PMID 32949572]; irinotecan [PMID 18927307]; ivermectin [PMID 32959892]; leflunomide [PMID 28988120]; medroxyprogesterone acetate [PMID 18497975]; methylisothiazolinone [PMID 31629900]; mevalonic acid [PMID 12500026]; mono(2-ethylhexyl) phthalate [PMID 36695872]; morusin [PMID 25476160]; ozone [PMID 31476115]; paracetamol [PMID 29067470, 34724096]; perfluorononanoic acid [PMID 25812627, 32588087]; perfluorooctane-1-sulfonic acid [PMID 25812627]; perfluorooctanoic acid [PMID 25812627, 26879310]; pesticide [PMID 28396702]; phenytoin [PMID 15948689]; phorbol 13-acetate 12-myristate [PMID 17669516, 21331654]; pravastatin [PMID 12500026]; progesterone [PMID 20660070]; quercetin [PMID 21632981]; ribonucleotide; silicon dioxide [PMID 25895662]; sotorasib [PMID 36139627]; sulforaphane [PMID 31838189].
ITGA2 is affected by sulindac [PMID 11906190]; sunitinib [PMID 31533062]; tert-butyl hydroperoxide [PMID 12766906]; testosterone [PMID 21592394]; tetraphene [PMID 21635667]; trametinib [PMID 36139627]; trichostatin A [PMID 24935251]; tris(2-butoxyethyl) phosphate [PMID 29024780]; troglitazone [PMID 19140230]; urethane [PMID 28818685]; valproic acid [PMID 19101580, 23179753, 24383497, 25979313, 26272509, 27188386 and 2 more]; vorinostat [PMID 27188386].
ITGA2 is in a complex with ITGB1 [PMID 3546305, 8387021, 9281592, 10397731, 12297042, 14681455 and 1 more]; RORA.